immune-induced peptide 4
KEGG ortholog K20702
Symbol: IM4

## Pathways
* Toll and Imd signaling pathway (map04624)

## Genes in model organisms
* Drosophila melanogaster (fruit fly): Dso1

## References
* Baggerman G et al. Peptidomics of the larval Drosophila melanogaster central nervous system. J Biol Chem 277:40368-74 (2002) PMID:12171930
